Exosome 2

Organism: Homo sapiens

Subunits:
Exosome complex exonuclease RRP44 (DIS3, UniProt Q9Y2L1), EC 3.1.13.-; 3.1.26.-. Putative catalytic component of the RNA exosome complex which has 3'->5' exoribonuclease activity and participates in a multitude of cellular RNA processing and degradation events. In the nucleus, the RNA exosome complex is involved in proper maturation of stable RNA species such as rRNA, snRNA and snoRNA, in the elimination of RNA processing by-products and non-coding 'pervasive' transcripts, such as antisense RNA species and promoter-upstream transcripts (PROMPTs), and of mRNAs with processing defects, thereby limiting or excluding their export to the cytoplasm. The RNA exosome may be involved in Ig class switch recombination (CSR) and/or Ig variable region somatic hypermutation (SHM) by targeting AICDA deamination activity to transcribed dsDNA substrates. In the cytoplasm, the RNA exosome complex is involved in general mRNA turnover and specifically degrades inherently unstable mRNAs containing AU-rich elements (AREs) within their 3' untranslated regions, and in RNA surveillance pathways, preventing translation of aberrant mRNAs. It seems to be involved in degradation of histone mRNA. DIS3 has both 3'-5' exonuclease and endonuclease activities.
Exosome complex component CSL4 (EXOSC1, UniProt Q9Y3B2). Non-catalytic component of the RNA exosome complex which has 3'->5' exoribonuclease activity and participates in a multitude of cellular RNA processing and degradation events. In the nucleus, the RNA exosome complex is involved in proper maturation of stable RNA species such as rRNA, snRNA and snoRNA, in the elimination of RNA processing by-products and non-coding 'pervasive' transcripts, such as antisense RNA species and promoter-upstream transcripts (PROMPTs), and of mRNAs with processing defects, thereby limiting or excluding their export to the cytoplasm. The RNA exosome may be involved in Ig class switch recombination (CSR) and/or Ig variable region somatic hypermutation (SHM) by targeting AICDA deamination activity to transcribed dsDNA substrates. In the cytoplasm, the RNA exosome complex is involved in general mRNA turnover and specifically degrades inherently unstable mRNAs containing AU-rich elements (AREs) within their 3' untranslated regions, and in RNA surveillance pathways, preventing translation of aberrant mRNAs. It seems to be involved in degradation of histone mRNA. The catalytic inactive RNA exosome core complex of 9 subunits (Exo-9) is proposed to play a pivotal role in the binding and presentation of RNA for ribonucleolysis, and to serve as a scaffold for the association with catalytic subunits and accessory proteins or complexes. EXOSC1 as peripheral part of the Exo-9 complex stabilizes the hexameric ring of RNase PH-domain subunits through contacts with EXOSC6 and EXOSC8.
Exosome component 10 (EXOSC10, UniProt Q01780), EC 3.1.13.-. Putative catalytic component of the RNA exosome complex which has 3'->5' exoribonuclease activity and participates in a multitude of cellular RNA processing and degradation events. In the nucleus, the RNA exosome complex is involved in proper maturation of stable RNA species such as rRNA, snRNA and snoRNA, in the elimination of RNA processing by-products and non-coding 'pervasive' transcripts, such as antisense RNA species and promoter-upstream transcripts (PROMPTs), and of mRNAs with processing defects, thereby limiting or excluding their export to the cytoplasm. The RNA exosome may be involved in Ig class switch recombination (CSR) and/or Ig variable region somatic hypermutation (SHM) by targeting AICDA deamination activity to transcribed dsDNA substrates. In the cytoplasm, the RNA exosome complex is involved in general mRNA turnover and specifically degrades inherently unstable mRNAs containing AU-rich elements (AREs) within their 3' untranslated regions, and in RNA surveillance pathways, preventing translation of aberrant mRNAs. It seems to be involved in degradation of histone mRNA. EXOSC10 has 3'-5' exonuclease activity (By similarity). EXOSC10 is required for nucleolar localization of C1D and probably mediates the association of SKIV2L2, C1D and MPP6 wth the RNA exosome involved in the maturation of 5.8S rRNA.
Exosome complex component RRP4 (EXOSC2, UniProt Q13868). Non-catalytic component of the RNA exosome complex which has 3'->5' exoribonuclease activity and participates in a multitude of cellular RNA processing and degradation events. In the nucleus, the RNA exosome complex is involved in proper maturation of stable RNA species such as rRNA, snRNA and snoRNA, in the elimination of RNA processing by-products and non-coding 'pervasive' transcripts, such as antisense RNA species and promoter-upstream transcripts (PROMPTs), and of mRNAs with processing defects, thereby limiting or excluding their export to the cytoplasm. The RNA exosome may be involved in Ig class switch recombination (CSR) and/or Ig variable region somatic hypermutation (SHM) by targeting AICDA deamination activity to transcribed dsDNA substrates. In the cytoplasm, the RNA exosome complex is involved in general mRNA turnover and specifically degrades inherently unstable mRNAs containing AU-rich elements (AREs) within their 3' untranslated regions, and in RNA surveillance pathways, preventing translation of aberrant mRNAs. It seems to be involved in degradation of histone mRNA. The catalytic inactive RNA exosome core complex of 9 subunits (Exo-9) is proposed to play a pivotal role in the binding and presentation of RNA for ribonucleolysis, and to serve as a scaffold for the association with catalytic subunits and accessory proteins or complexes. EXOSC2 as peripheral part of the Exo-9 complex stabilizes the hexameric ring of RNase PH-domain subunits through contacts with EXOSC4 and EXOSC7.
Exosome complex component RRP40 (EXOSC3, UniProt Q9NQT5). Non-catalytic component of the RNA exosome complex which has 3'->5' exoribonuclease activity and participates in a multitude of cellular RNA processing and degradation events. In the nucleus, the RNA exosome complex is involved in proper maturation of stable RNA species such as rRNA, snRNA and snoRNA, in the elimination of RNA processing by-products and non-coding 'pervasive' transcripts, such as antisense RNA species and promoter-upstream transcripts (PROMPTs), and of mRNAs with processing defects, thereby limiting or excluding their export to the cytoplasm. The RNA exosome may be involved in Ig class switch recombination (CSR) and/or Ig variable region somatic hypermutation (SHM) by targeting AICDA deamination activity to transcribed dsDNA substrates. In the cytoplasm, the RNA exosome complex is involved in general mRNA turnover and specifically degrades inherently unstable mRNAs containing AU-rich elements (AREs) within their 3' untranslated regions, and in RNA surveillance pathways, preventing translation of aberrant mRNAs. It seems to be involved in degradation of histone mRNA. The catalytic inactive RNA exosome core complex of 9 subunits (Exo-9) is proposed to play a pivotal role in the binding and presentation of RNA for ribonucleolysis, and to serve as a scaffold for the association with catalytic subunits and accessory proteins or complexes. EXOSC3 as peripheral part of the Exo-9 complex stabilizes the hexameric ring of RNase PH-domain subunits through contacts with EXOSC9 and EXOSC5.
Exosome complex component RRP41 (EXOSC4, UniProt Q9NPD3). Non-catalytic component of the RNA exosome complex which has 3'->5' exoribonuclease activity and participates in a multitude of cellular RNA processing and degradation events. In the nucleus, the RNA exosome complex is involved in proper maturation of stable RNA species such as rRNA, snRNA and snoRNA, in the elimination of RNA processing by-products and non-coding 'pervasive' transcripts, such as antisense RNA species and promoter-upstream transcripts (PROMPTs), and of mRNAs with processing defects, thereby limiting or excluding their export to the cytoplasm. The RNA exosome may be involved in Ig class switch recombination (CSR) and/or Ig variable region somatic hypermutation (SHM) by targeting AICDA deamination activity to transcribed dsDNA substrates. In the cytoplasm, the RNA exosome complex is involved in general mRNA turnover and specifically degrades inherently unstable mRNAs containing AU-rich elements (AREs) within their 3' untranslated regions, and in RNA surveillance pathways, preventing translation of aberrant mRNAs. It seems to be involved in degradation of histone mRNA. The catalytic inactive RNA exosome core complex of 9 subunits (Exo-9) is proposed to play a pivotal role in the binding and presentation of RNA for ribonucleolysis, and to serve as a scaffold for the association with catalytic subunits and accessory proteins or complexes. EXOSC4 binds to ARE-containing RNAs.
Exosome complex component RRP46 (EXOSC5, UniProt Q9NQT4). Non-catalytic component of the RNA exosome complex which has 3'->5' exoribonuclease activity and participates in a multitude of cellular RNA processing and degradation events. In the nucleus, the RNA exosome complex is involved in proper maturation of stable RNA species such as rRNA, snRNA and snoRNA, in the elimination of RNA processing by-products and non-coding 'pervasive' transcripts, such as antisense RNA species and promoter-upstream transcripts (PROMPTs), and of mRNAs with processing defects, thereby limiting or excluding their export to the cytoplasm. The RNA exosome may be involved in Ig class switch recombination (CSR) and/or Ig variable region somatic hypermutation (SHM) by targeting AICDA deamination activity to transcribed dsDNA substrates. In the cytoplasm, the RNA exosome complex is involved in general mRNA turnover and specifically degrades inherently unstable mRNAs containing AU-rich elements (AREs) within their 3' untranslated regions, and in RNA surveillance pathways, preventing translation of aberrant mRNAs. It seems to be involved in degradation of histone mRNA. The catalytic inactive RNA exosome core complex of 9 subunits (Exo-9) is proposed to play a pivotal role in the binding and presentation of RNA for ribonucleolysis, and to serve as a scaffold for the association with catalytic subunits and accessory proteins or complexes.
Exosome complex component MTR3 (EXOSC6, UniProt Q5RKV6). Non-catalytic component of the RNA exosome complex which has 3'->5' exoribonuclease activity and participates in a multitude of cellular RNA processing and degradation events. In the nucleus, the RNA exosome complex is involved in proper maturation of stable RNA species such as rRNA, snRNA and snoRNA, in the elimination of RNA processing by-products and non-coding 'pervasive' transcripts, such as antisense RNA species and promoter-upstream transcripts (PROMPTs), and of mRNAs with processing defects, thereby limiting or excluding their export to the cytoplasm. The RNA exosome may be involved in Ig class switch recombination (CSR) and/or Ig variable region somatic hypermutation (SHM) by targeting AICDA deamination activity to transcribed dsDNA substrates. In the cytoplasm, the RNA exosome complex is involved in general mRNA turnover and specifically degrades inherently unstable mRNAs containing AU-rich elements (AREs) within their 3' untranslated regions, and in RNA surveillance pathways, preventing translation of aberrant mRNAs. It seems to be involved in degradation of histone mRNA. The catalytic inactive RNA exosome core complex of 9 subunits (Exo-9) is proposed to play a pivotal role in the binding and presentation of RNA for ribonucleolysis, and to serve as a scaffold for the association with catalytic subunits and accessory proteins or complexes.
Exosome complex component RRP42 (EXOSC7, UniProt Q15024). Non-catalytic component of the RNA exosome complex which has 3'->5' exoribonuclease activity and participates in a multitude of cellular RNA processing and degradation events. In the nucleus, the RNA exosome complex is involved in proper maturation of stable RNA species such as rRNA, snRNA and snoRNA, in the elimination of RNA processing by-products and non-coding 'pervasive' transcripts, such as antisense RNA species and promoter-upstream transcripts (PROMPTs), and of mRNAs with processing defects, thereby limiting or excluding their export to the cytoplasm. The RNA exosome may be involved in Ig class switch recombination (CSR) and/or Ig variable region somatic hypermutation (SHM) by targeting AICDA deamination activity to transcribed dsDNA substrates. In the cytoplasm, the RNA exosome complex is involved in general mRNA turnover and specifically degrades inherently unstable mRNAs containing AU-rich elements (AREs) within their 3' untranslated regions, and in RNA surveillance pathways, preventing translation of aberrant mRNAs. It seems to be involved in degradation of histone mRNA. The catalytic inactive RNA exosome core complex of 9 subunits (Exo-9) is proposed to play a pivotal role in the binding and presentation of RNA for ribonucleolysis, and to serve as a scaffold for the association with catalytic subunits and accessory proteins or complexes.
Exosome complex component RRP43 (EXOSC8, UniProt Q96B26). Non-catalytic component of the RNA exosome complex which has 3'->5' exoribonuclease activity and participates in a multitude of cellular RNA processing and degradation events. In the nucleus, the RNA exosome complex is involved in proper maturation of stable RNA species such as rRNA, snRNA and snoRNA, in the elimination of RNA processing by-products and non-coding 'pervasive' transcripts, such as antisense RNA species and promoter-upstream transcripts (PROMPTs), and of mRNAs with processing defects, thereby limiting or excluding their export to the cytoplasm. The RNA exosome may be involved in Ig class switch recombination (CSR) and/or Ig variable region somatic hypermutation (SHM) by targeting AICDA deamination activity to transcribed dsDNA substrates. In the cytoplasm, the RNA exosome complex is involved in general mRNA turnover and specifically degrades inherently unstable mRNAs containing AU-rich elements (AREs) within their 3' untranslated regions, and in RNA surveillance pathways, preventing translation of aberrant mRNAs. It seems to be involved in degradation of histone mRNA. The catalytic inactive RNA exosome core complex of 9 subunits (Exo-9) is proposed to play a pivotal role in the binding and presentation of RNA for ribonucleolysis, and to serve as a scaffold for the association with catalytic subunits and accessory proteins or complexes. EXOSC8 binds to ARE-containing RNAs.
Exosome complex component RRP45 (EXOSC9, UniProt Q06265). Non-catalytic component of the RNA exosome complex which has 3'->5' exoribonuclease activity and participates in a multitude of cellular RNA processing and degradation events. In the nucleus, the RNA exosome complex is involved in proper maturation of stable RNA species such as rRNA, snRNA and snoRNA, in the elimination of RNA processing by-products and non-coding 'pervasive' transcripts, such as antisense RNA species and promoter-upstream transcripts (PROMPTs), and of mRNAs with processing defects, thereby limiting or excluding their export to the cytoplasm. The RNA exosome may be involved in Ig class switch recombination (CSR) and/or Ig variable region somatic hypermutation (SHM) by targeting AICDA deamination activity to transcribed dsDNA substrates. In the cytoplasm, the RNA exosome complex is involved in general mRNA turnover and specifically degrades inherently unstable mRNAs containing AU-rich elements (AREs) within their 3' untranslated regions, and in RNA surveillance pathways, preventing translation of aberrant mRNAs. It seems to be involved in degradation of histone mRNA. The catalytic inactive RNA exosome core complex of 9 subunits (Exo-9) is proposed to play a pivotal role in the binding and presentation of RNA for ribonucleolysis, and to serve as a scaffold for the association with catalytic subunits and accessory proteins or complexes. EXOSC9 binds to ARE-containing RNAs.